# hMediator complex (MED23, CDK8, CCNC, MED7)

Organism: Homo sapiens
Source: CORUM
Purification: anti bait coimmunoprecipitation; molecular sieving; ion exchange chromatography
Reference: PMID 10353252

The high-molecular-mass mammalian Mediator complexes have many subunits in common. However, their reported subunit compositions are not identical (PMID:10838567).

Subunits (4):
- CCNC (cyclin C): Cyclin-C
- CDK8 (cyclin dependent kinase 8): Cyclin-dependent kinase 8
- MED23 (mediator complex subunit 23): Mediator of RNA polymerase II transcription subunit 23
- MED7 (mediator complex subunit 7): Mediator of RNA polymerase II transcription subunit 7

Functions: protein binding; nucleus; positive regulation of DNA-templated transcription
